Organism: Vibrio angustum S14
Source: RegPrecise 3
Regulator type: RNA regulatory element
Size: 3 genes in 1 operons
Method: comparative genomics reconstruction; positions are relative to the first gene's start codon

Regulated operons:
Operon thrA-thrB-thrC
  Element: CACGCCATTACACGC... at -192 (score 41.1)
  thrA (VAS14_07699): Aspartokinase (EC 2.7.2.4) / Homoserine dehydrogenase (EC 1.1.1.3)
  thrB (VAS14_07694): Homoserine kinase (EC 2.7.1.39)
  thrC (VAS14_07689): Threonine synthase (EC 4.2.3.1)

Regulon: Thr_leader regulon
Biological process: Threonine biosynthesis
Regulator family: RF00506
Regulog: Thr_leader - Vibrionales
